aclacinomycin-T 2-deoxy-L-fucose transferase
Rhea reaction RHEA:41652

Enzyme classification: EC 2.4.1.327, aclacinomycin-T 2-deoxy-L-fucose transferase
Equation: dTDP-2-deoxy-beta-L-fucose + aclacinomycin S = 2-deoxy-alpha-L-fucosylaclacinomycin S + dTDP + H(+)
Left side:
- dTDP-2-deoxy-beta-L-fucose [dTDP-2-deoxy-β-L-fucose(2−)]: CHEBI:78302; formula C16H24N2O14P2, charge -2; SMILES Cc1cn([C@H]2C[C@H](O)[C@@H](COP(=O)([O-])OP(=O)([O-])O[C@@H]3C[C@H](O)[C@H](O)[C@H](C)O3)O2)c(=O)[nH]c1=O
- aclacinomycin S [aclacinomycin S zwitterion]: CHEBI:78303; formula C36H45NO13, charge 0; SMILES CC[C@@]1(O)C[C@H](O[C@H]2C[C@H]([NH+](C)C)[C@H](O[C@H]3C[C@H](O)[C@H](O)[C@H](C)O3)[C@H](C)O2)c2c(cc3c(c2[O-])C(=O)c2c(O)cccc2C3=O)[C@H]1C(=O)OC
Right side:
- 2-deoxy-alpha-L-fucosylaclacinomycin S [2-deoxy-α-L-fucosylaclacinomycin S zwitterion]: CHEBI:78378; formula C42H55NO16, charge 0; SMILES CC[C@@]1(O)C[C@H](O[C@H]2C[C@H]([NH+](C)C)[C@H](O[C@H]3C[C@H](O)[C@H](O[C@H]4C[C@H](O)[C@H](O)[C@H](C)O4)[C@H](C)O3)[C@H](C)O2)c2c(cc3c(c2[O-])C(=O)c2c(O)cccc2C3=O)[C@H]1C(=O)OC
- dTDP [dTDP(3−)]: CHEBI:58369; formula C10H13N2O11P2, charge -3; SMILES Cc1cn([C@H]2C[C@H](O)[C@@H](COP(=O)([O-])OP(=O)([O-])[O-])O2)c(=O)[nH]c1=O
- H(+) [hydron]: CHEBI:15378; formula H, charge 1; SMILES [H+]
Reaction SMILES (left to right): CC1=CN([C@H]2C[C@H](O)[C@@H](COP(=O)([O-])OP(=O)([O-])O[C@@H]3C[C@H](O)[C@H](O)[C@H](C)O3)O2)C(=O)NC1=O.CC[C@@]1(O)C[C@H](O[C@H]2C[C@H]([NH+](C)C)[C@H](O[C@H]3C[C@H](O)[C@H](O)[C@H](C)O3)[C@H](C)O2)C2=C(\[O-])C3=C(\C=C/2[C@H]1C(=O)OC)C(=O)C1=C(C3=O)C(O)=CC=C1>>CC[C@@]1(O)C[C@H](O[C@H]2C[C@H]([NH+](C)C)[C@H](O[C@H]3C[C@H](O)[C@H](O[C@H]4C[C@H](O)[C@H](O)[C@H](C)O4)[C@H](C)O3)[C@H](C)O2)C2=C(\[O-])C3=C(\C=C/2[C@H]1C(=O)OC)C(=O)C1=C(C3=O)C(O)=CC=C1.CC1=CN([C@H]2C[C@H](O)[C@@H](COP(=O)([O-])OP(=O)([O-])[O-])O2)C(=O)NC1=O.[H+]
Status: approved, chemically balanced.
Cross-references: MetaCyc RXN-14852

Literature: PMID:15078101
